Organism: Clostridium nexile DSM 1787
Source: RegPrecise 3
Regulator type: Transcription factor
Regulation mode: repressor (activator)
Size: 5 genes in 1 operons
Method: comparative genomics reconstruction; positions are relative to the first gene's start codon

Regulated operons:
Operon argC-GNAT-argJ-argB-argD
  Site: ATGTATACTTATGCAA at -129 (score 5.1)
  argC (CLONEX_00308): N-acetyl-gamma-glutamyl-phosphate reductase (EC 1.2.1.38)
  GNAT (CLONEX_00307): Acetyltransferase, GNAT family (EC 2.3.1.-)
  argJ (CLONEX_00306): Glutamate N-acetyltransferase (EC 2.3.1.35) / N-acetylglutamate synthase (EC 2.3.1.1)
  argB (CLONEX_00305): Acetylglutamate kinase (EC 2.7.2.8)
  argD (CLONEX_00304): Acetylornithine aminotransferase (EC 2.6.1.11)

Regulon: ArgR regulon
Biological process: Arginine biosynthesis
Effector: Arginine
Regulator family: ArgR
Regulator locus tag: CLONEX_02981
Regulog: ArgR - Clostridia-3
